# CD3G
Type: protein
Organism: Homo sapiens
Identifier: P09693
Protein name: T-cell surface glycoprotein CD3 gamma chain

Targets:
1. CD3G up-regulates RPS6KA4 (indirect). PMID 17668895
2. CD3G is a component of CD3 (complex). PMID 12507424